Compound: L-4-Hydroxyphenylglycyl-L-arginine
KEGG compound C20910
Also called: L-pHPg-L-Arg

[Properties]
- Formula: C14H21N5O4
- Exact mass: 323.1594
- Mol weight: 323.35

[Reactions]
- 5 ATP + 3 L-4-Hydroxyphenylglycine + L-Arginine + L-Serine + H2O <=> 5 AMP + 5 Diphosphate + Nocardicin G + L-4-Hydroxyphenylglycyl-L-arginine (R10880)

[Cross-references]
- PubChem: 254741373
- ChEBI: 138878
